Pathway figure: Pathway activation profile of the “Reactome PD-1 signaling Main Pathway” in a stomach tumor sample: mutated genes are circled in red
Paper: Transcriptomic and Genomic Testing to Guide Individualized Treatment in Chemoresistant Gastric Cancer Case. Alexey Moisseev, et al. Biomedicines. 2020 Mar;8(3):67. PMC7148467, Figure 3
Automatic matches of the figure's words to Homo sapiens gene names (unchecked): PDCD1, PTPN11, PTPN6, CD274, TRA, TRB, TRD, TRG, CD3E, CD3D, CD3G, CD247
